Causal activity model. Organism: Homo sapiens.

1. ubiquitin ligase complex scaffold activity, enabled by CUL3 [PMID 23453970]
   input: KLHL3 [PMID 23453970]
   occurs in: cytoplasm [PMID 28395323]
   part of: proteasome-mediated ubiquitin-dependent protein catabolic process [PMID 23453970]
   directly positively regulates (+) step 5 (KLHL3 ubiquitin-like ligase-substrate adaptor activity) [PMID 23453970]

2. calmodulin-dependent protein phosphatase activity, enabled by PPP3CA [PMID 30718414]
   input: KLHL3 [PMID 30718414]
   occurs in: cytoplasm [PMID 19154138]
   part of: negative regulation of angiotensin-activated signaling pathway [PMID 30718414]
   small-molecule inhibitor (-): tacrolimus (anhydrous)
   removes input for (-) step 4 (PRKCA calcium,diacylglycerol-dependent serine/threonine kinase activity) [PMID 30718414]

3. hormone activity, enabled by AGT [PMID 1567413]
   occurs in: extracellular region [PMID 4300938]
   part of: angiotensin-activated signaling pathway [PMID 1567413]
   indirectly positively regulates (+) step 4 (PRKCA calcium,diacylglycerol-dependent serine/threonine kinase activity) [PMID 1567413]

4. calcium,diacylglycerol-dependent serine/threonine kinase activity, enabled by PRKCA [PMID 25313067]
   input: KLHL3 [PMID 25313067]
   occurs in: cytoplasm [PMID 15632189]
   part of: positive regulation of angiotensin-activated signaling pathway [PMID 25313067]
   removes input for (-) step 5 (KLHL3 ubiquitin-like ligase-substrate adaptor activity) [PMID 25313067]

5. ubiquitin-like ligase-substrate adaptor activity, enabled by KLHL3 [PMID 23453970]
   input: WNK4 [PMID 23453970]
   occurs in: cytosol (part of kidney distal convoluted tubule epithelial cell) [PMID 22406640]
   part of: proteasome-mediated ubiquitin-dependent protein catabolic process (part of renal sodium ion absorption) [PMID 35093948]
   directly positively regulates (+) step 6 (RBX1 ubiquitin protein ligase activity) [PMID 23453970]

6. ubiquitin protein ligase activity, enabled by RBX1 [PMID 23453970]
   input: WNK4 [PMID 23453970]
   occurs in: cytoplasm [PMID 36394357]
   part of: proteasome-mediated ubiquitin-dependent protein catabolic process [PMID 23453970]
   directly negatively regulates (-) step 7 (WNK4 protein serine/threonine kinase activity) [PMID 23453970]

7. protein serine/threonine kinase activity, enabled by WNK4 [PMID 16832045]
   input: OXSR1 [PMID 16832045]; STK39 [PMID 16832045]
   occurs in: bicellular tight junction (part of kidney distal convoluted tubule epithelial cell) [PMID 11498583]
   part of: renal sodium ion absorption [PMID 14608358, PMID 17975670]

Gene products: AGT, CUL3, KLHL3, OXSR1, PPP3CA, PRKCA, RBX1, STK39, WNK4

Model: Ubiquitination of WNK4 in the distal nephron by KLHL3 and its regulation by phosphorylation and dephosphorylation (Human)